trk/ktr system potassium uptake protein
KEGG ortholog K03499
Symbol: trkA, ktrA, ktrC

Genes in model organisms
  Escherichia coli K-12 MG1655: trkA
  Bacillus subtilis subsp. subtilis 168: ktrC, ktrA
  Mycobacterium tuberculosis H37Rv: ceoB, ceoC
  Pseudomonas aeruginosa PAO1: trkA
  Synechocystis sp. PCC 6803: sll0493, slr0773
